MetaCyc pathway: flavin biosynthesis II (archaea)

12 reactions in ModelSEED biochemistry, ordered through shared intermediates.

1. rxn05039 | R07280 | H2O + 5-Amino-6--5-phosphoribitylaminouracil => Phosphate + 4--1-D-Ribitylamino-5-aminouracil | EC 3.1.3.-, 3.1.3.104; dG'0 -3.6 +/- 0.3 kcal/mol (eQuilibrator)
2. rxn03080 | 5-amino-6-(D-ribitylamino)uracil butanedionetransferase | 4--1-D-Ribitylamino-5-aminouracil + 3-4-dihydroxy-2-butanone4-phosphate => 2 H2O + Phosphate + 6-7-Dimethyl-8--1-D-ribityllumazine | EC 2.5.1.78
3. rxn00048 | 6,7-Dimethyl-8-(1-D-ribityl)lumazine:6,7-dimethyl-8-(1-D-ribityl)lumazine 2,3-butanediyltransferase | 2 6-7-Dimethyl-8--1-D-ribityllumazine => Riboflavin + 4--1-D-Ribitylamino-5-aminouracil | EC 2.5.1.9
4. rxn14039 | CTP:riboflavin 5'-phosphotransferase | CTP + Riboflavin <=> FMN + H+ + CDP | EC 2.7.1.161
5. rxn00122 | ATP:FMN adenylyltransferase | ATP + FMN + H+ <=> PPi + FAD | EC 2.7.7.2
6. rxn05040 | D-ribulose 5-phosphate formate-lyase (L-3,4-dihydroxybutan-2-one 4-phosphate-forming) | D-Ribulose5-phosphate => Formate + H+ + 3-4-dihydroxy-2-butanone4-phosphate | EC 4.1.99.12; dG'0 -18.8 +/- 0.6 kcal/mol (eQuilibrator)
7. rxn05058 | GTP 8,9-hydrolase (phosphate-forming) | 3 H2O + GTP => 2 Phosphate + 2 H+ + 2-Amino-5-formylamino-6-(5-phosphoribosylamino)pyrimidin-4(3H)-one | EC 3.5.4.29
8. rxn16215 | 2-amino-5-formylamino-6-(5-phospho-D-ribosylamino)pyrimidin-4(3H)-one amidohydrolase | H2O + 2-Amino-5-formylamino-6-(5-phosphoribosylamino)pyrimidin-4(3H)-one <=> Formate + H+ + 2,5-Diamino-6-(5'-phosphoribosylamino)-4-pyrimidineone | EC 3.5.1.102
9. rxn10504 | 2,5-diamino-6-(5-phospho-D-ribitylamino)pyrimidin-4(3H)-one:NAD+ 1'-oxidoreductase | NADH + H+ + 2,5-Diamino-6-(5'-phosphoribosylamino)-4-pyrimidineone <=> NAD + 2,5-diamino-6-ribitylamino-4(3H)-pyrimidinone 5'-phosphate | EC 1.1.1.302; dG'0 -8.0 +/- 0.4 kcal/mol (eQuilibrator)
10. rxn20829 | 2,5-diamino-6-(ribosylamino)-4(3H)-pyrimidinone 5'-phosphate reductase | 2,5-diamino-6-ribitylamino-4(3H)-pyrimidinone 5'-phosphate + NAD-P-OR-NOP <=> H+ + 2,5-Diamino-6-(5'-phosphoribosylamino)-4-pyrimidineone + NADH-P-OR-NOP | EC 1.1.1.302
11. rxn10505 | 2,5-diamino-6-(5-phospho-D-ribitylamino)pyrimidin-4(3H)-one:NADP+ 1'-oxidoreductase | NADPH + H+ + 2,5-Diamino-6-(5'-phosphoribosylamino)-4-pyrimidineone <=> NADP + 2,5-diamino-6-ribitylamino-4(3H)-pyrimidinone 5'-phosphate | EC 1.1.1.302; dG'0 -8.0 +/- 0.4 kcal/mol (eQuilibrator)
12. rxn10506 | 2,5-diamino-6-ribitylamino-4(3H)-pyrimidinone 5'-phosphate deaminase | NH3 + 5-Amino-6--5-phosphoribitylaminouracil => H2O + H+ + 2,5-diamino-6-ribitylamino-4(3H)-pyrimidinone 5'-phosphate | EC 3.5.4.-

Classes: Flavin Biosynthesis; Vitamin Biosynthesis; Cofactor, Prosthetic Group, Electron Carrier, and Vitamin Biosynthesis